AgqB, Alkylresorcinol monooxygenase (MITE MITE0000081; uniprot I0HIZ0, genpept BAL92977.1)

Organism: Actinoplanes missouriensis 431
Cluster: 6-anteisoheptadecyl-4-O-dihydrogeranyl-2-methoxyhydroquinone, 6-isoheptadecyl-4-O-dihydrogeranyl-2-methoxyhydroquinone, 6-isopalmityl-4-O-geranyl-2-methoxyhydroquinone, 6-palmityl-4-O-geranyl-2-methoxyhydroquinone (MIBiG BGC0001077)
Entry pending

Reaction 1: hydroxylation. Hydroxylation of alkylresorcinol substrate.
  CC(C)CCCCCCCCCCCCCc1cc(O)cc(O)c1 => CC(C)CCCCCCCCCCCCCc1cc(O)cc(O)c1O [intermediate]
  reaction SMARTS: [#6:1]-[#6:2](-[#6:4]-[#6:5]-[#6:6]-[#6:7]-[#6:8]-[#6:9]-[#6:10]-[#6:11]-[#6:12]-[#6:13]-[#6:14]-[#6:15]-[#6:16]-[#6:17]1:[#6:24]:[#6:22](-[#8:23]):[#6:21]:[#6:19](-[#8:20]):[#6:18]:1)-[#6:3]>>[#6:3]-[#6:2](-[#6:4]-[#6:5]-[#6:6]-[#6:7]-[#6:8]-[#6:9]-[#6:10]-[#6:11]-[#6:12]-[#6:13]-[#6:14]-[#6:15]-[#6:16]-[#6:17]1:[#6:18](-[#8]):[#6:19](-[#8:20]):[#6:21]:[#6:22](-[#8:23]):[#6:24]:1)-[#6:1]
  evidence: Heterologous expression; doi:10.1002/cbic.201000628
Reaction 2: hydroxylation. Hydroxylation of alkylresorcinol substrate.
  CC(C)CCCCCCCCCCCCc1cc(O)cc(O)c1 => CC(C)CCCCCCCCCCCCc1cc(O)cc(O)c1O [intermediate]
  reaction SMARTS: [#6:1]-[#6:2](-[#6:4]-[#6:5]-[#6:6]-[#6:7]-[#6:8]-[#6:9]-[#6:10]-[#6:11]-[#6:12]-[#6:13]-[#6:14]-[#6:15]-[#6:16]1:[#6:23]:[#6:21](-[#8:22]):[#6:20]:[#6:18](-[#8:19]):[#6:17]:1)-[#6:3]>>[#6:3]-[#6:2](-[#6:4]-[#6:5]-[#6:6]-[#6:7]-[#6:8]-[#6:9]-[#6:10]-[#6:11]-[#6:12]-[#6:13]-[#6:14]-[#6:15]-[#6:16]1:[#6:17](-[#8]):[#6:18](-[#8:19]):[#6:20]:[#6:21](-[#8:22]):[#6:23]:1)-[#6:1]
  evidence: Heterologous expression; doi:10.1002/cbic.201000628
Reaction 3: hydroxylation. Hydroxylation of alkylresorcinol substrate.
  CCC(C)CCCCCCCCCCCCc1cc(O)cc(O)c1 => CCC(C)CCCCCCCCCCCCc1cc(O)cc(O)c1O [intermediate]
  reaction SMARTS: [#6:1]-[#6:2]-[#6:3](-[#6:5]-[#6:6]-[#6:7]-[#6:8]-[#6:9]-[#6:10]-[#6:11]-[#6:12]-[#6:13]-[#6:14]-[#6:15]-[#6:16]-[#6:17]1:[#6:24]:[#6:22](-[#8:23]):[#6:21]:[#6:19](-[#8:20]):[#6:18]:1)-[#6:4]>>[#6:1]-[#6:2]-[#6:3](-[#6:5]-[#6:6]-[#6:7]-[#6:8]-[#6:9]-[#6:10]-[#6:11]-[#6:12]-[#6:13]-[#6:14]-[#6:15]-[#6:16]-[#6:17]1:[#6:18](-[#8]):[#6:19](-[#8:20]):[#6:21]:[#6:22](-[#8:23]):[#6:24]:1)-[#6:4]
  evidence: Heterologous expression; doi:10.1002/cbic.201000628
Reaction 4: hydroxylation. Hydroxylation of alkylresorcinol substrate.
  CCCCCCCCCCCCCCCc1cc(O)cc(O)c1 => CCCCCCCCCCCCCCCc1cc(O)cc(O)c1O [intermediate]
  reaction SMARTS: [#6:1]-[#6:2]-[#6:3]-[#6:4]-[#6:5]-[#6:6]-[#6:7]-[#6:8]-[#6:9]-[#6:10]-[#6:11]-[#6:12]-[#6:13]-[#6:14]-[#6:15]-[#6:16]1:[#6:23]:[#6:21](-[#8:22]):[#6:20]:[#6:18](-[#8:19]):[#6:17]:1>>[#6:1]-[#6:2]-[#6:3]-[#6:4]-[#6:5]-[#6:6]-[#6:7]-[#6:8]-[#6:9]-[#6:10]-[#6:11]-[#6:12]-[#6:13]-[#6:14]-[#6:15]-[#6:16]1:[#6:17](-[#8]):[#6:18](-[#8:19]):[#6:20]:[#6:21](-[#8:22]):[#6:23]:1
  evidence: Heterologous expression; doi:10.1002/cbic.201000628

References: doi:10.1002/cbic.201000628